Pathway figure: 3D Printing of Dietary Products for the Management of Inborn Errors of Intermediary Metabolism in Pediatric Populations
Paper: 3D Printing of Dietary Products for the Management of Inborn Errors of Intermediary Metabolism in Pediatric Populations. Paola Carou-Senra, et al. Nutrients. 2024 Jan;16(1). PMC10780524, F1

Caption: Schematic representation of an enzymatic metabolic pathway alongside established and emerging treatments for Inherited Metabolic Disorders: (a) Substrate Reduction Therapy (SRT); (b) Dietary Restriction; (c) Scavenger Therapy; (d) Cofactor Supplementation; (e) Enzyme Replacement Therapy, Gene Therapy and Liver Transplantation; (f) Product Supplementation; and (g) Dietary Supplementation
